diphenyliodonium
Rattus norvegicus, Comparative Toxicogenomics Database, MeSH C031291

Diphenyliodonium results in decreased expression of mRNA:
- Cybb (PMID 23272707)

Diphenyliodonium results in decreased activity of protein:
- Por (PMID 16841314)

Interactions in context:
- diphenyliodonium inhibits the reaction [EDN1 protein results in increased phosphorylation of and results in increased activity of EGFR protein] (PMID 16261333)
- diphenyliodonium inhibits the reaction [EDN1 protein results in increased phosphorylation of MAPK1 protein] (PMID 16261333)
- diphenyliodonium inhibits the reaction [EDN1 protein results in increased phosphorylation of MAPK3 protein] (PMID 16261333)
- diphenyliodonium inhibits the reaction [Glucose results in increased expression of FN1 mRNA] (PMID 16572112)
- diphenyliodonium inhibits the reaction [Glucose results in increased phosphorylation of JUN protein] (PMID 16572112)
- diphenyliodonium inhibits the reaction [Glucose results in increased phosphorylation of MAPK1 protein] (PMID 16572112)
- diphenyliodonium inhibits the reaction [Glucose results in increased phosphorylation of MAPK3 protein] (PMID 16572112)
- diphenyliodonium inhibits the reaction [Glucose results in increased expression of NOX4 protein] (PMID 31838053)
- diphenyliodonium inhibits the reaction [Glucose results in increased expression of TGFB1 mRNA] (PMID 16572112)

Effects on cell and tissue processes:
- diphenyliodonium inhibits the reaction [Glucose results in increased cellular metabolic process], in Mesangial Cells, Cells, Cultured (PMID 31838053)
- NOX4 protein inhibits the reaction [diphenyliodonium inhibits the reaction [Glucose results in increased cellular metabolic process]], in Mesangial Cells, Cells, Cultured (PMID 31838053)
- diphenyliodonium inhibits the reaction [Glucose results in increased NAD(P)H oxidase H2O2-forming activity], in Mesangial Cells, Cells, Cultured (PMID 31838053)
- NOX4 protein inhibits the reaction [diphenyliodonium inhibits the reaction [Glucose results in increased NAD(P)H oxidase H2O2-forming activity]], in Mesangial Cells, Cells, Cultured (PMID 31838053)
- diphenyliodonium inhibits the reaction [Glucose results in increased reactive oxygen species biosynthetic process], in Mesangial Cells, Cells, Cultured, Intracellular Space (PMID 31838053)
